D-tagatose 6-phosphate degradation in Streptococcus pyogenes serotype M2 (strain MGAS10270)

Class: Carbohydrate metabolism

Sub-pathway: D-glyceraldehyde 3-phosphate and glycerone phosphate from D-tagatose 6-phosphate
Step 1 of 2: Tagatose-6-phosphate kinase, gene lacC (MGAS10270_Spy1705), UniProt Q1JEY9, EC 2.7.1.144
  D-tagatofuranose 6-phosphate + ATP = D-tagatofuranose 1,6-bisphosphate + ADP + H(+) [RHEA:12420]
  Evidence for the pathway: by sequence model
